OR6M1 (Homo sapiens): relations recorded in Comparative Toxicogenomics Database
Gene-to-gene relations here were derived automatically, often by joining two papers through a shared chemical. They need not mean that one gene acts on the other.

OR6M1 is affected by CGP 52608 [PMID 28238834]; benzo[a]pyrene [PMID 27901495]; bisphenol F [PMID 31601247]; fulvestrant [PMID 31601247].
OR6M1 is in a complex with RORA.